Relations of Homo sapiens Leu-Leu in Recon X, through Pathway Commons
The pairs below are inferred automatically from reactions and complexes. Any citations are for those, not for the pair itself.

Leu-Leu is produced from L-leucine [PMID 1908238, 1931152].
Leu-Leu is used to produce L-leucine [PMID 1908238, 1931152].